Regulon: QorR regulon
Organism: Arthrobacter chlorophenolicus A6
Source: RegPrecise 3
Regulator type: Transcription factor
Regulation mode: repressor
Size: 2 genes in 2 operons
Method: comparative genomics reconstruction; positions are relative to the first gene's start codon
Biological process: Energy metabolism
Regulator family: HxlR
Regulator locus tag: Achl_0580
Regulog: QorR - Micrococcineae

Regulated operons:
- qorR. Site: CGCACTTTGAAGTAAGGTACT at -62 (score 5.8). Genes: qorR (Achl_0580): Redox-sensing transcriptional regulator QorR, HxlR family.
- qorB. Site: AGTACCTTACTTCAAAGTGCG at -94 (score 5.8). Genes: qorB (Achl_0581): Quinone oxidoreductase 2, NAD(P)H dependent (EC 1.6.5.2).
